Curated chemical-gene interactions, Comparative Toxicogenomics Database
Organism: Rattus norvegicus

Effects on cell and tissue processes:
- [Benzo(a)pyrene affects steroid metabolic process] which results in increased abundance of the compound, in Lung (PMID 36736873)

Compound: adrenosterone (MeSH C011657)
